Reaction: methylarsonate + 2 glutathione = methylarsonous acid
Not balanced or not checked.
Compounds:
- methylarsonate (MNXM2131; chebi:33409), CH4AsO3, charge -1, SMILES [H]O[As](=O)([O-])C([H])([H])[H]
- glutathione (MNXM490899; chebi:57925), C10H16N3O6S, charge -1, SMILES [NH3+][C@@H](CCC(=O)N[C@@H](CS)C(=O)NCC(=O)[O-])C(=O)[O-]
- methylarsonous acid (MNXM732490; chebi:17826), CH5AsO2, charge 0, SMILES [H]O[As](O[H])C([H])([H])[H]

The same reaction in each source database:
- ModelSEED: 2 GSH + Methylarsonate = Methylarsonite

Names: methylarsonate reductase
EC numbers: 1.20.4.2 (methylarsonate reductase)
Source identifiers: ModelSEED rxn46748
MetaNetX MNXR187047
